# PIK3CB
Type: protein
Organism: Homo sapiens
Identifier: P42338
Protein name: Phosphatidylinositol 4,5-bisphosphate 3-kinase catalytic subunit beta isoform

Curated causal relations that act on it:
1. TNF (Tumor necrosis factor) up-regulates PIK3CB (indirect).
  Evidence (PMID 10485710; Homo sapiens): Tnf activates phosphatidylinositol-3-oh kinase (pi(3)k).
2. CRKL (Crk-like protein) up-regulates the activity of PIK3CB by binding.
  Evidence (PMID 28723560; Homo sapiens, HEK-293FT cell): Here, we identify CRKL as a member of the class of PI3Kβ-interacting proteins. Silencing CRKL expression in PTEN-null human cancer cells leads to a decrease in p110β-dependent PI3K signaling and cell proliferation.In conclusion, our study identified CRKL as an important regulator of PI3K activity in PTEN-deficient tumor cells through its association with p110β/p85.
3. ERBB3 (Receptor tyrosine-protein kinase erbB-3) up-regulates PIK3CB by binding.
  Evidence (PMID 16729043; Homo sapiens): Pi3k is the sole binding partner to six tyrosines of erbb3 and one in erbb4.
4. ERBB4 (Receptor tyrosine-protein kinase erbB-4) up-regulates PIK3CB by binding.
  Evidence (PMID 16729043; Homo sapiens): Pi3k is the sole binding partner to six tyrosines of erbb3 and one in erbb4.
5. HRAS (GTPase HRas) up-regulates the activity of PIK3CB by binding.
  Evidence (PMID 21779497; Homo sapiens): Grb2 binds and activates sos, which then activates ras, and this activates p110 independently of p85. it was also described that ras interacts with pi3k in a direct manner.
6. IRS1 (Insulin receptor substrate 1) up-regulates the activity of PIK3CB by binding.
  Evidence (PMID 14623899; Mus musculus, muscle): As shown previously, IRS-1 was required for insulin-stimulated phosphorylation of Akt in 32D cells, which is consistent with the binding and activation of PI3K by IRS-1 during insulin stimulation
  Evidence (PMID 11416002; Mus musculus, NIH-3T3 cell): To examine contributions of specific YXXM motifs in human insulin receptor substrate-1 (IRS-1) to mediating the metabolic actions of insulin, we studied IRS-1 mutants containing various substitutions of Phe for Tyr. In transfected NIH-3T3(IR) cells, insulin stimulation caused a 5-fold increase in phosphatidylinositol 3-kinase (PI3K) activity coimmunoprecipitated with wild-type IRS-1
7. ITGB4 (Integrin beta-4) up-regulates PIK3CB by binding.
  Evidence (PMID 9428518; Homo sapiens): Stable expression of alpha6beta4 increased carcinoma invasion in a pi3k-dependent manner, and transient expression of a constitutively active pi3k increased invasion in the absence of alpha6beta4. Ligation of alpha6beta4 stimulated significantly more pi3k activity than ligation of beta1 integrins, establishing specificity among integrins for pi3k activation.
8. KRAS (GTPase KRas) up-regulates PIK3CB by binding.
  Evidence (PMID 21779497; Homo sapiens): Grb2 binds and activates sos, which then activates ras, and this activates p110 independently of p85./it was also described that ras interacts with pi3k in a direct manner./lysine residue 227 is essential for the interaction of ras with pi3k.
9. NRAS (GTPase NRas) up-regulates PIK3CB by binding.
  Evidence (PMID 21779497; Homo sapiens): Grb2 binds and activates sos, which then activates ras, and this activates p110 independently of p85./it was also described that ras interacts with pi3k in a direct manner./lysine residue 227 is essential for the interaction of ras with pi3k
10. PI3K (complex: PIK3R1, PIK3CA) up-regulates the activity of PIK3CB by binding.
  Evidence (PMID 14665640; Chlorocebus aethiops, COS cell): Signal transduction pathways triggered by Tie2 have been extensively examined. Tyr-1101of Tie2 directly associates in a phosphotyrosine (pTyr)-dependent manner with the p85 regulatory subunit of phosphatidylinositol (PI) 3-kinase, which in turn activate PI 3-kinase, leading to cell motility and survival
11. PIK3AP1 (Phosphoinositide 3-kinase adapter protein 1) up-regulates PIK3CB by binding.
  Evidence (PMID 22187458; Homo sapiens, macrophage): This accumulation of tyrosine-phosphorylated bcap at the membrane with its associated pi3k would then allow for the catalysis of ptd ins p2 to ptd ins p3 and downstream pi3k-dependent signals. Therefore, bcap is an essential activator of the pi3k pathway downstream of tlr signaling, providing a brake to limit potentially pathogenic excessive tlr responses.
12. PIK3R1 (Phosphatidylinositol 3-kinase regulatory subunit alpha) up-regulates the activity of PIK3CB by binding.
  Evidence (PMID 14665640; Chlorocebus aethiops, COS cell): Signal transduction pathways triggered by Tie2 have been extensively examined. Tyr-1101of Tie2 directly associates in a phosphotyrosine (pTyr)-dependent manner with the p85 regulatory subunit of phosphatidylinositol (PI) 3-kinase, which in turn activate PI 3-kinase, leading to cell motility and survival
13. PTEN (Phosphatidylinositol 3,4,5-trisphosphate 3-phosphatase and dual-specificity protein phosphatase PTEN) down-regulates the activity of PIK3CB (indirect).
  Evidence (PMID 18794881; Homo sapiens): The pten tumour suppressor is a lipid and protein phosphatase that inhibits phosphoinositide 3-kinase (pi3k)-dependent by dephosphorylating phosphatidylinositol 3,4,5-trisphosphate (ptdinsp(3)).
14. 1-[4-[[2-(2-amino-5-pyrimidinyl)-7-methyl-4-(4-morpholinyl)-6-thieno[3,2-d]pyrimidinyl]methyl]-1-piperazinyl]-2-hydroxy-1-propanone (chemical) down-regulates PIK3CB by chemical inhibition.
  Evidence (Other; Homo sapiens; Selleck)
15. 2-[[(1R)-1-[7-methyl-2-(4-morpholinyl)-4-oxo-9-pyrido[1,2-a]pyrimidinyl]ethyl]amino]benzoic acid (chemical) down-regulates PIK3CB by chemical inhibition.
  Evidence (Other; Homo sapiens; Selleck)
16. 9-(1-anilinoethyl)-7-methyl-2-(4-morpholinyl)-4-pyrido[1,2-a]pyrimidinone (chemical) down-regulates PIK3CB by chemical inhibition.
  Evidence (Other; Homo sapiens; Selleck)
17. BKM120 (chemical) down-regulates PIK3CB by chemical inhibition.
  Evidence (Other; Homo sapiens; Selleck)
18. CH5132799 (chemical) down-regulates PIK3CB by chemical inhibition.
  Evidence (Other; Homo sapiens; Selleck)
19. GSK1059615 (chemical) down-regulates PIK3CB by chemical inhibition.
  Evidence (Other; Homo sapiens; Selleck)
20. GSK2126458 (chemical) down-regulates PIK3CB by chemical inhibition.
  Evidence (Other; Homo sapiens; Selleck)
21. IC-87114 (chemical) down-regulates PIK3CB by chemical inhibition.
  Evidence (Other; Homo sapiens; Selleck)
22. PI-103 (chemical) down-regulates PIK3CB by chemical inhibition.
  Evidence (Other; Homo sapiens; Selleck)
23. PIK-90 (chemical) down-regulates PIK3CB by chemical inhibition.
  Evidence (Other; Homo sapiens; Selleck)
24. PKI-402 (chemical) down-regulates PIK3CB by chemical inhibition.
  Evidence (Other; Homo sapiens; Selleck)
25. PP121 (chemical) down-regulates PIK3CB by chemical inhibition.
  Evidence (Other; Homo sapiens; Selleck)
26. XL765 (chemical) down-regulates PIK3CB by chemical inhibition.
  Evidence (Other; Homo sapiens; Selleck)
27. ZSTK-474 (chemical) down-regulates PIK3CB by chemical inhibition.
  Evidence (Other; Homo sapiens; Selleck)
28. dactolisib (chemical) down-regulates PIK3CB by chemical inhibition.
  Evidence (PMID 21803746; Homo sapiens, melanoma cell; ATP-competitive inhibitor of PI3K and mTOR): While the pi3k inhibitors, ly294002 or wortmannin, in the presence of plx4032 were individually inactive against pprm cell lines (fig. S4), the dual pi3k and mtorc1/2 inhibitor bez235 was highly specific (vs. parental lines) and potent in growth-inhibiting pprm cell lines
29. pictrelisib (chemical) down-regulates PIK3CB by chemical inhibition.
  Evidence (PMID 21876152; Homo sapiens, breast): Currently, several pi3k inhibitors, including gdc0941 (genentech) and bez235 (novartis pharmaceuticals), have entered phase i clinical trials, and in addition, isoform-specific compounds are being developed
30. PIK3CB (Phosphatidylinositol 4,5-bisphosphate 3-kinase catalytic subunit beta isoform) down-regulates the activity of PIK3CB by phosphorylation at Ser1070 (TVRKDYRs).
  Evidence (PMID 12502714; in vitro): Autophosphorylation sites of both pi3k isoforms were mapped to c-terminal serine residues of the catalytic p110 subunit (i.e. serine 1070 of p110 beta and serine 1101 of p110 gamma). autophosphorylation of p110 beta On serine 1070 results in down-regulation of the lipid kinase activity of pi3k beta